MNXR143333: RE2040

Reaction: Gama-L-glutamyl-L-alpha-aminobutyrate = (2S)-2-aminobutanoate + 5-oxo-L-proline
Mass and charge balanced.

The same reaction in each source database:
- BiGG RE2040C (RE2040): 5-Oxoproline + (S)-2-Aminobutanoate = Gama-L-glutamyl-L-alpha-aminobutyrate
- VMH RE2040C: gama-L-glutamyl-L-alpha-aminobutyrate => 5-oxoprolinate + (S)-2-Aminobutanoate
